Organism: Homo sapiens

Regulation collected from pathway and interaction resources:
1. BRCA1 (Breast cancer type 1 susceptibility protein) induces transcription of [this gene product] [SIGNOR, TRRUST; PMID 15940267]
2. FOXP3 (Forkhead box protein P3) regulates transcription of [this gene product] [HTRIdb; PMID 20554955]
3. hsa-miR-15a-5p targets the mRNA of [this gene product] [miRecords; PMID 18362358]
4. hsa-miR-16 targets the mRNA of [this gene product] [miRecords; PMID 18362358]
5. hsa-miR-29a-3p targets the mRNA of [this gene product] [miRTarBase; PMID 23113544]
6. Binding partners, no direction known: [this gene product] [DIP, HINT; PMID 24578532, 23084743]

Intercellular roles and location: intracellular, transmembrane

Target: RNASEL
Identifier: Q05823
Protein name: 2-5A-dependent ribonuclease